Reaction: 2-Hydroxy-2-hydropyrone-4,6-dicarboxylate <-> 4-Carboxy-2-hydroxymuconate semialdehyde (SABIO-RK)
Pathways: Aminobenzoate degradation; Benzoate degradation; Metabolic pathways; Microbial metabolism in diverse environments
KEGG Reaction: R04489